MNXR182550: pterin transport (Plasma membrane)

Reaction: 2-amino-4-hydroxypteridine [side 1] = 2-amino-4-hydroxypteridine [side 2]
Mass and charge balanced. Transport between compartments.
Compounds:
- 2-amino-4-hydroxypteridine (MNXM2922; chebi:18265), C6H5N5O, charge 0, SMILES NC1=NC(O)=C2N=CC=NC2=N1

The same reaction in each source database:
- ModelSEED rxn38794 (pterin transport (Plasma membrane); TRANS-RXNBWI-26.ce; pterin transport): Pterin [outside] = Pterin [inside]
